Reaction: NADH + iminosuccinate + H(+) = L-aspartate + NAD(+)
Mass and charge balanced.
Compounds:
- NADH (MNXM10; chebi:57945), C21H27N7O14P2, charge -2, SMILES NC(=O)C1=CN([C@@H]2O[C@H](COP(=O)([O-])OP(=O)([O-])OC[C@H]3O[C@@H](N4C=NC5=C4N=CN=C5N)[C@H](O)[C@@H]3O)[C@@H](O)[C@H]2O)C=CC1
- iminosuccinate (MNXM1370456; chebi:77875), C4H4NO4, charge -1, SMILES [NH2+]=C(CC(=O)[O-])C(=O)[O-]
- H(+) (MNXM1; mnx:PROTON), H, charge 1, SMILES [H+]
- L-aspartate (MNXM1364497; chebi:29991), C4H6NO4, charge -1, SMILES [NH3+][C@@H](CC(=O)[O-])C(=O)[O-]
- NAD(+) (MNXM8; chebi:57540), C21H26N7O14P2, charge -1, SMILES NC(=O)C1=CC=C[N+]([C@@H]2O[C@H](COP(=O)([O-])OP(=O)([O-])OC[C@H]3O[C@@H](N4C=NC5=C4N=CN=C5N)[C@H](O)[C@@H]3O)[C@@H](O)[C@H]2O)=C1

The same reaction in each source database:
- KEGG: L-Aspartate + NAD+ <=> Iminoaspartate + NADH + H+
- Rhea: L-aspartate + NAD(+) = iminosuccinate + NADH + H(+)

Names: L-aspartate:NAD+ oxidoreductase (deaminating); aspartate dehydrogenase
EC numbers: 1.4.1.21 (aspartate dehydrogenase)
Source identifiers: KEGG R07410, Rhea 42440
MetaNetX MNXR198879
